A compound

Properties:
Formula: C19H37N5O7
Exact mass: 447.2693
Mol weight: 447.53

The compound described above: Sisomicin
KEGG compound C00494
Also called: Antibiotic 6640; Dehydrogentamicin Cla; Rickamicin

Comment:
Same as: D02544

Cross-references:
CAS: 32385-11-8
PubChem: 3777
ChEBI: 9169
PDB-CCD: SIS[PDBj]
J-GLOBAL: J342.544D
